MNXR187267: reaction in the MetaNetX namespace

Reaction: 3 H(+) + geranylgeranyl-bacteriochlorophyll a + 3 NADPH = 3 NADP(+) + bacteriochlorophyll a
Mass and charge balanced.

The same reaction in each source database:
- ModelSEED rxn47100: 3 NADP + Bacterio-chlorophyll a = 3 NADPH + 5 H+ + geranylgeranyl-bacteriochlorophyll a
